Drug: Tavaborole (USAN)
KEGG drug D10169
Also called: Kerydin (TN)

[Properties]
  Formula: C7H6BFO2
  Exact mass: 152.0445
  Mol weight: 151.93

[Efficacy]
  Antifungal, Protein synthase inhibitor

[Diseases]
  Onychomycosis

[Classification]
  Anatomical Therapeutic Chemical (ATC) classification > D DERMATOLOGICALS > D01 ANTIFUNGALS FOR DERMATOLOGICAL USE > D01A ANTIFUNGALS FOR TOPICAL USE > D01AE Other antifungals for topical use > D01AE24 Tavaborole
  USP drug classification > Dermatological Agents > Topical Anti-infectives > Antifungals, Dermatological > Tavaborole
  New drug approvals in the USA [br08319.html] > New molecular entities and new therapeutic biological products
  New drug approvals in the USA, Europe and Japan [br08328.html] > Approval dates by FDA, EMA and PMDA

[Comment]
  Treatment of onychomycosis of the toenails due to Trichophyton rubrum or Trichophyton mentagrophytes
  ATC code: D01AE24
  Product: D10169<US>

[Cross-references]
  CAS: 174671-46-6
  PubChem: 135626887
